Reaction: Sm (D18:1/23:0), Sphingomyelin [side 1] = Sm (D18:1/23:0), Sphingomyelin [side 2]
Mass and charge balanced. Transport between compartments.
Compounds:
- Sm (D18:1/23:0), Sphingomyelin (MNXM744899; biggM:sphmyln18123_hs), C46H94N2O6P, charge 1, SMILES CCCCCCCCCCCCC/C=C/C(O)C(COP(=O)(O)OCC[N+](C)(C)C)NC(=O)CCCCCCCCCCCCCCCCCCCCCC

The same reaction in each source database:
- BiGG: Sm (D18:1/23:0), Sphingomyelin [model boundary] = Sm (D18:1/23:0), Sphingomyelin [extracellular]
- BiGG: Sm (D18:1/23:0), Sphingomyelin [extracellular] = Sm (D18:1/23:0), Sphingomyelin [cytosol]

Names: Exchange of Sphingomyelin (D18:1/23:0); Transport of Sphingomyelin (D18:1/23:0)

Source identifiers: BiGG EX_sphmyln18123_hs_e, BiGG SPHMYLN18123_hs_SECt
MetaNetX MNXR157114
